PPFIA3: pathway-derived functional interactions
Reactome functional interaction network. Organism: Homo sapiens.

- PPFIA3 is acted on by [activation, same complex, shared input] UNC13B.
- PPFIA3 is acted on by [activation] APBA1, CASK, LIN7A, LIN7B, LIN7C.
- PPFIA3 is acted on by [catalysis, same complex, shared input] RAB3A, SLC17A7, SLC18A2, SLC18A3, SYT1, VAMP2.
- PPFIA3 is functionally linked, without direction, to [same complex, shared input] CPLX1, PTPRD, PTPRF, PTPRS, SNAP25, STX1A, STXBP1.
- PPFIA3 is functionally linked, without direction, to [same complex] RIMS1, TSPOAP1.